Pathway figure: Examples of cellular receptors that sense infection and cell death
Paper: The inflammatory response to cell death. Kenneth L. Rock, et al. Annu Rev Pathol. ;3:99-126. PMC3094097, Figure 3
Text mining of the figure suggests these Homo sapiens genes: HMGB1, TLR9, TLR4, TLR2, IRF3

Caption: Examples of cellular receptors that sense infection and cell death. TLR detect infections by recognizing microbial molecules that are structurally different from mammalian ones (distinguishing self from nonself). In addition, there is emerging evidence that they can recognize certain autologous molecules that are normally hidden intracellularly (“hidden self”) but are released when cells die. Once stimulated TLR lead to the activation of the transcription factor NFkB and sometimes IRF3 which then turn on many of the key components of the inflammatory response. The danger signal MSU stimulates a pathway that contains the intracellular Nod-like receptor NALP3 and results in the production of the proinflammatory cytokine IL-1.
